Sulfanilic Acids
Mus musculus, Comparative Toxicogenomics Database, MeSH D013425

Effects on cell and tissue processes:
- Chlorogenic Acid affects the reaction [[sodium arsenate affects metabolic process] which affects the abundance of Sulfanilic Acids], in Intestines (PMID 37797956)
- [sodium arsenate affects metabolic process] which affects the abundance of Sulfanilic Acids, in Intestines (PMID 37797956)
